Pathway: glutathione metabolism
Organism: Schizosaccharomyces pombe (strain 972 / ATCC 24843) (Fission yeast)

Class: Sulfur metabolism

Member: Glutathione hydrolase proenzyme 1, gene ggt1, UniProt Q9US04, EC 3.4.19.13, 2.3.2.2
  an N-terminal (5-L-glutamyl)-[peptide] + an alpha-amino acid = 5-L-glutamyl amino acid + an N-terminal L-alpha-aminoacyl-[peptide] [RHEA:23904]
  glutathione + H2O = L-cysteinylglycine + L-glutamate [RHEA:28807]
  an S-substituted glutathione + H2O = an S-substituted L-cysteinylglycine + L-glutamate [RHEA:59468]
  Location: Endoplasmic reticulum membrane; Single-pass type II membrane protein
Member: Glutathione hydrolase proenzyme 2, gene ggt2, UniProt O14194, EC 3.4.19.13, 2.3.2.2
  an N-terminal (5-L-glutamyl)-[peptide] + an alpha-amino acid = 5-L-glutamyl amino acid + an N-terminal L-alpha-aminoacyl-[peptide] [RHEA:23904] PMID:15920625
  glutathione + H2O = L-cysteinylglycine + L-glutamate [RHEA:28807]
  an S-substituted glutathione + H2O = an S-substituted L-cysteinylglycine + L-glutamate [RHEA:59468]
  Location: Vacuole membrane; Single-pass type II membrane protein
  Function: Catalyzes the transfer of the gamma-glutamyl moiety of glutathione (GSH) and other gamma-glutamyl compounds to amino acids and peptides. Major GSH-degrading enzyme, catalyzing the hydrolytic release of L-glutamate from GSH. Plays a role in the turnover of the vacuolar GSH, serving as an alternative nitrogen source during nitrogen starvation (By similarity).
